EC 3.4.21.120: oviductin (BRENDA)
Reaction: preferential cleavage at Gly-Ser-Arg373-/- of glycoprotein gp43 in Xenopus laevis coelemic egg envelope to yield gp41
Class: Hydrolases > Acting on peptide bonds (peptidases) > Serine endopeptidases
Synonyms: alpha-fetoprotein, Gp43 processing protease, hAFP, hOV-1, oviductal protease, oviductin, oviductin-1, oviductin-I, ovochymase 2

Malette, B.; Bleau, G. Biochemical characterization of hamster oviductin as a sulphated zona pellucida-binding glycoprotein (1993), Biochem. J., 295, 437-445.
Organisms: Mesocricetus auratus
Natural substrates and products: it is proposed that hamster oviductin is a mucin-type glycoprotein which might act as a protective secretion influencing the first steps of the reproductive process necessary for the normal triggering of fertilization and early embryonic development
Post-translational modification: glycoprotein (contains terminal alpha-D-GalNAc and either terminal alpha-D-NeuAc or non-terminal beta-D-(GlcNAc)2 residues. Both the alpha- and beta-forms are sulphated on O-linked oligosaccharide side chains but are not phosphorylated. The hamster oviductin polymorphism is a consequence of different glycosylation patterns and not the polypeptide chain itself. Hamster oviductin is mostly O-glycosylated and contains a few N-linked oligosaccharide side chains (approx. 10 kDa). It is proposed that hamster oviductin is a mucin-type glycoprotein which might act as a protective secretion influencing the first steps of the reproductive process necessary for the normal triggering of fertilization and early embryonic development)

Hardy, D.M.; Hedrick, J.L. Oviductin. Purification and properties of the oviductal protease that processes the molecular weight 43000 glycoprotein of the Xenopus laevis egg envelope (1992), Biochemistry, 31, 4466-4472.
Organisms: Xenopus laevis
Natural substrates and products: gp43 + H2O -> gp41 + ? (preferential cleavage at Gly-Ser-Arg373-/-glycoprotein gp43 in Xenopus laevis coelemic egg envelope to yield gp41. Processing of gp43 causes physical changes in the egg envelope which occurs during egg transit through the oxiduct)
Substrates and products: gp43 + H2O -> gp41 + ? (preferential cleavage at Gly-Ser-Arg373-/-glycoprotein gp43 in Xenopus laevis coelemic egg envelope to yield gp41); Nalpha-tert-butoxycarbonyl-Leu-Ser-Thr-Arg-4-methylcoumarin-7-amide + H2O -> Nalpha-tert-butoxycarbonyl-Leu-Ser-Thr-Arg + 7-amino-4-methylcoumarin (14% of the activity with Nalpha-tert-butoxycarbonyl-Phe-Ser-Arg-4-methylcoumarin-7-amide); Nalpha-tert-butoxycarbonyl-Leu-Thr-Arg-4-methylcoumarin-7-amide + H2O -> Nalpha-tert-butoxycarbonyl-Leu-Thr-Arg + 7-amino-4-methylcoumarin (12% of the activity with Nalpha-tert-butoxycarbonyl-Phe-Ser-Arg-4-methylcoumarin-7-amide); Nalpha-tert-butoxycarbonyl-Phe-Ser-Arg-4-methylcoumarin-7-amide + H2O -> Nalpha-tert-butoxycarbonyl-Phe-Ser-Arg + 7-amino-4-methylcoumarin; Nalpha-tert-butoxycarbonylphenylalanylserylarginyl-7-amido-4-methylcoumarin + H2O -> Nalpha-tert-butoxycarbonylphenylalanylserylarginine + 7-amino-4-methylcoumarin; Pro-Phe-Arg-4-methylcoumarin-7-amide + H2O -> Pro-Phe-Arg + 7-amino-4-methylcoumarin (9% of the activity with Nalpha-tert-butoxycarbonyl-Phe-Ser-Arg-4-methylcoumarin-7-amide); Pyr-Gly-Arg-4-methylcoumarin-7-amide + H2O -> Pyr-Gly-Arg + 7-amino-4-methylcoumarin (9% of the activity with Nalpha-tert-butoxycarbonyl-Phe-Ser-Arg-4-methylcoumarin-7-amide)
Metals and ions: Ca2+ (38% stimulation at 10 mM. 11% stimulation at 100 mM); KCl (maximal activity in 200-400 mM solution of monovalent salts is 200% of that in absence of added salt); LiCl (maximal activity in 200-400 mM solution of monovalent salts is 200% of that in absence of added salt); NaCl (maximal activity in 200-400 mM solution of monovalent salts is 200% of that in absence of added salt); NaF (maximal activity in 200-400 mM solution of monovalent salts is 200% of that in absence of added salt); NaNO3 (maximal activity in 200-400 mM solution of monovalent salts is 200% of that in absence of added salt)
Inhibitors (-): antipain (0.05 mM, 35% inhibition); Aprotinin (0.05 mM, 97% inhibition); diisopropyl fluorophosphate (0.05 mM, 37% inhibition. Rapid and irreverible); EDTA (0.05 mM, 90% inhibition); EGTA (0.05 mM, 94% inhibition); guanidine hydrochloride (competitive); leupeptin (0.05 mM, 55% inhibition); no inhibition by iodoacetamide, E-64, pepstatin or 1,10-phenanthroline; p-aminobenzamidine (competitive); Soybean trypsin inhibitor (0.0025 mM, 84% inhibition)
Ki: 0.0041 mM for p-aminobenzamidine; 0.0075 mM for guanidine hydrochloride
KM: 0.058 mM for Nalpha-tert-butoxycarbonylphenylalanylserylarginyl-7-amido-4-methylcoumarin
kcat: 3.8 s-1 for Nalpha-tert-butoxycarbonylphenylalanylserylarginyl-7-amido-4-methylcoumarin
Specific activity: 2.53 µmol/min/mg
Localisation: secretory granule (oviductal)
Source tissue: oviduct (secretory granules)
Subunits: x * 66000, SDS-PAGE under both nonreducing and reducing conditions
Molecular weight: 66000 Da (x * 66000, SDS-PAGE under both nonreducing and reducing conditions)
pH optimum: 8 (Nalpha-tert-butoxycarbonylphenylalanylserylarginyl-4-methylcoumarin-7-amide)
pH range: 7.5-8.5 (more than 90% of maximal activity at pH 7.5 and at pH 8.5, less than 30% of maximal activity below pH 6.5)
Stability: relatively stable to rapid freezing in the presence of 20% glycerol. 90% of the activity remains after each freeze-thaw cycle
Names used: Gp43 processing protease; oviductal protease

Kan, F.W.; Roux, E.; Bleau, G. Immunolocalization of oviductin in endocytic compartments in the blastomeres of developing embryos in the golden hamster (1993), Biol. Reprod., 48, 77-88.
Organisms: Mesocricetus auratus
Source tissue: blastomere (endocytic compartments in the blastomeres of developing embryos); embryo (endocytic compartments in the blastomeres of developing embryos); zona pellucida (some of the oviductin associated with the zona pellucida appears to be internalized by blastomeres of the embryo and further processed through the endosomal/lysosomal pathway)
Names used: oviductin-1

Malette, B.; Paquette, Y.; Bleau, G. Size variations in the mucin-type domain of hamster oviductin: identification of the polypeptide precursors and characterization of their biosynthetic maturation (1995), Biol. Reprod., 53, 1311-1323.
Organisms: Mesocricetus auratus
Source tissue: zona pellucida
Post-translational modification: glycoprotein (polymorphism in the heavily O-glycosylated region of hamster oviductin)

Sendai, Y.; Komiya, H.; Suzuki, K.; Onuma, T.; Kikuchi, M.; Hoshi, H.; Araki, Y. Molecular cloning and characterization of a mouse oviduct-specific glycoprotein (1995), Biol. Reprod., 53, 285-294.
Organisms: Mus musculus, Mus musculus ICR
Protein: female ICR [Mus musculus, Mus musculus ICR]
Source tissue: oviduct (major secretory glycoprotein of the oviduct) [Mus musculus]
Post-translational modification: glycoprotein (the mature MOGP contained three potential N-linked glycosylation sites and 24 possible O-linked glycosylation sites) [Mus musculus]

Lindsay, L.L.; Wieduwilt, M.J.; Hedrick, J.L. Oviductin, the Xenopus laevis oviductal protease that processes egg envelope glycoprotein gp43, increases sperm binding to envelopes, and is translated as part of an unusual mosaic protein composed of two protease and several CUB domains (1999), Biol. Reprod., 60, 989-995.
Organisms: Xenopus laevis
Protein: ovch2 (P79953)
Natural substrates and products: gp43 + H2O -> gp41 + ? (oviductin alone is the oviductal factor responsible for converting the egg envelope to a sperm-penetrable form, via an increase in sperm binding. gp43 processing is the only requirement for envelope conversion)
Source tissue: pars recta
Post-translational modification: proteolytic modification (protease is translated as the N terminus of an unusual mosaic protein. It is proposed that during post-translational proteolytic processing of the mosaic oviductin glycoprotein, the processed N-terminal protease domain is released coupled to two C-terminal CUB domains and constitutes the enzymatically active protease molecule)
Names used: oviductal protease

McBride, D.S.; Boisvert, C.; Bleau, G.; Kan, F.W. Evidence for the regulation of glycosylation of golden hamster (Mesocricetus auratus) oviductin during the estrous cycle (2004), Biol. Reprod., 70, 198-203.
Organisms: Mesocricetus auratus
Protein: female
Source tissue: oviduct (oviductin mRNA expression remains constant throughout the estrous cycle. Production of oviductin is not regulated differentially during the estrous cycle. The oviduct contains several forms of oviductin at each stage of the estrous cycle, the native glycosylated form(s) of 160350 kDa, and several precursor forms of 70100 kDa)
Post-translational modification: glycoprotein (glycosylation of hamster oviductin appears to be differentially regulated during the estrous cycle)

Hiyoshi, M.; Takamune, K.; Mita, K.; Kubo, H.; Sugimoto, Y.; Katagiri, C. Oviductin, the oviductal protease that mediates gamete interaction by affecting the vitelline coat in Bufo japonicus: its molecular cloning and analyses of expression and posttranslational activation (2002), Dev. Biol., 243, 176-184.
Organisms: Bufo japonicus
Protein: OVCH2 (Q90WD8)
Localisation: cytoplasmic vesicle (translational products stored in the pars recta granules need to be processed to become a proteolytically active 66000 Da form)
Source tissue: pars recta
Post-translational modification: proteolytic modification (translational products stored in the pars recta granules need to be processed to become a proteolytically active 66000 Da form. Extensive posttranslational processing for activation of proteolytic activity. Oviductin translated as 107.6-kDa precursors are processed both N- and C-terminally to give rise to a 66-kDa active form comprising a serine protease and two CUB domains)
Names used: oviductin

Hendrix, E.; Hewetson, A.; Mansharamani, M.; Chilton, B.S. Oviductin (Muc9) is expressed in rabbit endocervix (2001), Endocrinology, 142, 2151.
Organisms: Oryctolagus cuniculus
Source tissue: endocervix (negligible expression during the first three months of postnatal cervical differentiation. Transcripts are minimally detectable in the cervives of 4-month-old juveniles. Strong expression in the endocervices of adults is eliminated by ovariectomy and restored by estrogen treatment)
Post-translational modification: glycoprotein

Wagh, P.V.; Lippes, J. Human oviductal fluid proteins. V. Identification of human oviductin-I as alpha-fetoprotein (1993), Fertil. Steril., 59, 148-156.
Organisms: Homo sapiens
Names used: alpha-fetoprotein (human oviductin (hOV-I) and human alpha-fetoprotein (hAFP) are chemically similar and immunologically identical molecules); hAFP (human oviductin (hOV-I) and human alpha-fetoprotein (hAFP) are chemically similar and immunologically identical molecules); hOV-1 (human oviductin (hOV-I) and human alpha-fetoprotein (hAFP) are chemically similar and immunologically identical molecules); oviductin-I (human oviductin (hOV-I) and human alpha-fetoprotein (hAFP) are chemically similar and immunologically identical molecules)

Ling, L.; Lee, Y.L.; Lee, K.F.; Tsao, S.W.; Yeung, W.S.; Kan, F.W. Expression of human oviductin in an immortalized human oviductal cell line (2005), Fertil. Steril., 84 Suppl 2, 1095-1103.
Organisms: Homo sapiens
Source tissue: OE-E6/E7 cell immortalized human oviductal epithelial cell line

Martoglio, A.M.; Kan, F.W. Immunohistochemical localization of oviductin in the endometrial lining of the golden hamster (Mesocricetus auratus) during the estrous cycle and early gestation (1996), Histochem. J., 28, 449-459.
Organisms: Mesocricetus auratus
Source tissue: epithelial cell (luminal epithelial cells of uterus); uterine endometrium (it is speculated that receptors for hamster oviductin-1 are present at the apical cell surface of endometrial cells and that implantation of the developing blastocyst into the uterine wall is possible only following downregulation of these receptors); uterus (luminal epithelial cells)
Names used: oviductin-I

Llanos, R.J.; Barrera, D.; Valz-Gianinet, J.N.; Miceli, D.C. Oviductal protease and trypsin treatment enhance sperm-envelope interaction in Bufo arenarum coelomic eggs (2006), J. Exp. Zool. A, 305, 872-882.
Organisms: Rhinella arenarum
Substrates and products: 55 kDa glycoprotein + H2O -> ? (the oviductal protease selectively hydrolyzes in vitro the 84 kDa and the 55 kDa glycoproteins of the coelomic envelope); 84 kDa glycoprotein + H2O -> ? (the oviductal protease selectively hydrolyzes in vitro the 84 kDa and the 55 kDa glycoproteins of the coelomic envelope)
Source tissue: pars recta

McBride, D.S.; Boisvert, C.; Bleau, G.; Kan, F.W. Detection of nascent and/or mature forms of oviductin in the female reproductive tract and post-ovulatory oocytes by use of a polyclonal antibody against recombinant hamster oviductin (2004), J. Histochem. Cytochem., 52, 1001-1009.
Organisms: Mesocricetus auratus
Protein: female
Localisation: Golgi apparatus (of the non-ciliated oviduct cells); membrane (in unfertilized oocytes, oviductin is detected in membrane invaginations along the oolemma and in some vesicles within multivesicular bodies); microvillus (of uterine epithelial cells); multivesicular body (of uterine epithelial cells); secretory granule (of the non-ciliated oviduct cells)
Source tissue: non-ciliated oviduct cell; oocyte (after its release into the lumen of the oviduct, oviductin becomes associated with the zona pellucida of post-ovulatory oocytes. In unfertilized oocytes, oviductin is also detected in membrane invaginations along the oolemma and in some vesicles within multivesicular bodies); oviduct (in Golgi saccules and secretory granules of the non-ciliated oviduct cells. After its release into the lumen, oviductin becomes associated with the zona pellucida of post-ovulatory oocytes); uterine epithelial cell (oviductin is detected over the microvilli and within multivesicular bodies)
Post-translational modification: glycoprotein

Kimura, H.; Matsuda, J.; Ogura, A.; Asano, T.; Naiki, M. Affinity binding of hamster oviductin to spermatozoa and its influence on in vitro fertilization (1994), Mol. Reprod. Dev., 39, 322-327.
Organisms: Mesocricetus auratus
Source tissue: oviduct (hamster oviduction is inhibitory to in vitro fertilization, but oocytes with cumulus intact maintain their fertilizing capacity in the presence of oviductin)

Malette, B.; Paquette, Y.; Merlen, Y.; Bleau, G. Oviductins possess chitinase- and mucin-like domains: a lead in the search for the biological function of these oviduct-specific ZP-associating glycoproteins (1995), Mol. Reprod. Dev., 41, 384-397.
Organisms: Bos taurus, Homo sapiens, Mesocricetus auratus, Mus musculus, Oryctolagus cuniculus, Ovis aries, Papio hamadryas, Sus scrofa
Source tissue: zona pellucida (oviductins are targeted to the oocyte via the interaction of their chitinase-like domains with specific oligosaccharide moieties of the zona pellucida. Once localized to this structure, oviductin molecules would act as a protective shield around the oocyte and early embryo by virtue of their densely glycosylated mucin-type domains) [Homo sapiens, Mesocricetus auratus]
Post-translational modification: glycoprotein [Mus musculus, Sus scrofa, Bos taurus, Oryctolagus cuniculus, Ovis aries, Papio hamadryas]; glycoprotein (mucin-type motifs) [Homo sapiens, Mesocricetus auratus]
pI: 4.5 (and 8.0) [Homo sapiens]; 8 (and 4.5) [Homo sapiens]

Merlen, Y.; Bleau, G. Organization of a gene coding for an oviduct-specific glycoprotein (oviductin) in the hamster (2000), Mol. Reprod. Dev., 57, 238-246.
Organisms: Mesocricetus auratus
Protein: female
Source tissue: oviduct (expression of the oviductin gene is confined strictly to nonciliated secretory cells)
Post-translational modification: glycoprotein

Mann, K. Proteomic analysis of the chicken egg vitelline membrane (2008), Proteomics, 8, 2322-2332.
Organisms: Gallus gallus
Localisation: membrane (expressed in the chicken egg citelline membrane)
Source tissue: egg (expressed in the chicken egg citelline membrane: using high-throughput, high-end LC-mass spectroscopy 137 proteins are identified. Specific components of the vitelline membrane not identified previously in other egg compartments include eight zona pellucida proteins, oviductin protease, and two ATPases)
Names used: oviductin

Mugnier, S.; Kervella, M.; Douet, C.; Canepa, S.; Pascal, G.; Deleuze, S.; Duchamp, G.; Monget, P.; Goudet, G. The secretions of oviduct epithelial cells increase the equine in vitro fertilization rate: are osteopontin, atrial natriuretic peptide A and oviductin involved? (2009), Reprod. Biol. Endocrinol., 7, 129.
Organisms: Bos taurus, Equus caballus
Source tissue: oviduct [Bos taurus]
Molecular weight: 97000 Da (SDS-PAGE) [Bos taurus]

Barrera, D.; Valdecantos, P.; Garci­a, E.; Miceli, D. Cloning and sequence analysis of Bufo arenarum oviductin cDNA and detection of its orthologous gene expression in the mouse female reproductive tract (2012), Zygote, 20, 17-26.
Organisms: Mus musculus, Mus musculus BALB/c, Rhinella arenarum
Protein: Ovch2 (Q7M761) (gene Ovch2) [Mus musculus, Mus musculus BALB/c]; OVCH2 (Q66TN7) (i.e. Rhinella arenarum, collected in Tucumán, Argentina, between May and October and housed at 25°C until used, gene OVCH2) [Rhinella arenarum]
Function: evolution (phylogenetic relationship between Bufo arenarum oviductin and Mus musculus ovochymase 2, overview) [Rhinella arenarum]; evolution (phylogenetic relationship between Bufo arenarum oviductin and Mus musculus ovochymase 2, overview. Protease gene families involved in reproduction and host defense played a role during the evolution of some mammalian species. Thus, the absence of ovochymase 2 RNA transcripts in oviduct might be one of the signs of the transition from a primitive fertilization mode (external fertilization) to a more complex form (internal fertilization)) [Mus musculus]; physiological function (oviductin, a serine protease with trypsin-like substrate specificity, hydrolyzes two kinds of egg envelope glycoproteins, gp84 and gp55, in the pars recta portion of the oviduct, thereby converting the egg to a penetrable state) [Rhinella arenarum]; physiological function (ovochymase 2 might produce proteolytic changes in the zona pellucida similar to the action of amphibian oviductin, which can play a role in embryo attachment to the uterine wall during implantation) [Mus musculus]
Localisation: extracellular [Rhinella arenarum, Mus musculus]
Source tissue: analysis of ovochymase 2 expression in the mouse reproductive tract, no expression in the oviduct [Mus musculus]; tissue expression analysis of oviductin [Rhinella arenarum]; oviduct (pars recta portion of the oviduct) [Rhinella arenarum]; oviductal fluid [Rhinella arenarum]; uterus [Mus musculus]
Subunits: oviductin is a multi-domain protein with a protease domain at the N-terminal region followed by two CUB domains and toward the C-terminal region another protease domain, which lacks an active histidine site, and one CUB domain [Rhinella arenarum]
Cloning: gene OVCH2, DNA and amino acid sequence determination and analysis [Rhinella arenarum, Mus musculus]
Names used: ovochymase 2 [Mus musculus]

Mino, M.; Sawada, H. Follicle cell trypsin-like protease HrOvochymase Its cDNA cloning, localization, and involvement in the late stage of oogenesis in the ascidian Halocynthia roretzi (2016), Mol. Reprod. Dev., 83, 347-358 .
Organisms: Halocynthia roretzi
Function: physiological function (an anti-ovochymase antibody inhibits elevation of the vitelline coat at a late stage of oogenesis, during the period when selfsterility is acquired)
Source tissue: ovary (ovarian follicle cells surrounding egg); testis
Subunits: x * 200000, SDS-PAGE
Names used: Harore.CG.MTP2014.S89.g15383; ovochymase